OROFACIODIGITAL SYNDROME VI
Organism: Homo sapiens
Source: DisGeNet, disease

Members (7):
- CPLANE1, KIAA0753, KIF7, OFD1, PDE6D, TCTN3, TMEM216